MGE1 (SGD:S000005758)
Organism: Saccharomyces cerevisiae S288C
Type: Gene Ontology causal activity model

Annotated activities:
- MGE1 has adenyl-nucleotide exchange factor activity; input SSQ1 [direct assay: PMID 12756240]
- MGE1 has adenyl-nucleotide exchange factor activity [mutant phenotype: PMID 8918457]
- MGE1 has adenyl-nucleotide exchange factor activity; input SSC1 [direct assay: PMID 9048947]
- MGE1 acts in protein refolding [direct assay: PMID 9973563]
- MGE1 acts in protein import into mitochondrial matrix [mutant phenotype: PMID 8022808]
Other statements:
- MGE1 (located in mitochondrial matrix) [direct assay: PMID 8022808]
- MGE1 (located in mitochondrion) [high throughput direct assay: PMID 11914276]
- MGE1 (part of PAM complex, Tim23 associated import motor) [direct assay: PMID 14517234]